Text mining of the figure suggests these Homo sapiens genes: GSK3B, PIK3CD, AKT1, GSK3A, IRS2, AKT3, PIK3R3, AKT2, IRS4, PIK3CB, PIK3CG, PDK1, IRS1, PIK3CA, PIK3R4, PIK3R6, PIK3R5

Caption: The discovery of PDK1 () enabled an outline of the insulin-stimulated signaling pathway that leads to the activation of glycogen synthase to be formulated for the first time. PI3K, Class 1 phosphatidylinositol 3-kinase.
Paper: Keep Nibbling at the Edges. Philip Cohen. J Biol Chem. 2009 Sep 4;284(36):23891-23901. PMC2781983, F3
Pathway figure: Discovery of PDK1 () enabled an outline of the insulin-stimulated signaling pathway that leads to the activation of glycogen synthase to be formulated for the first time
